A negative feedback signaling network underlies oncogene-induced senescence.
A negative feedback signaling network underlies oncogene-induced senescence. Stéphanie Courtois-Cox, et al. Cancer Cell. 2006 Dec;10(6):459-472. PMC2692661, Figure 8

Revised model of oncogene-induced senescenceA: In cells that are insensitive to oncogene-induced senescence, activation of the Ras pathway leads to hyper-activation of well known effector pathways which function to promote tumorigenesis.B: In sensitive cells the ultimate response to the aberrant activation of the Ras pathway is the initiation of a multi-faceted negative feedback signaling network designed to terminate the oncogenic signal. These signals are triggered by the Raf/MEK/ERK pathway and involve numerous transcriptional and post-translational events, including the suppression of Ras exchange factors, and the up-regulation of Sprouty proteins and RasGAPs, among others. These inhibitory signals, via the consequential suppression of PI3K, can activate Rb and p53 through multiple signals. Thus, we propose that oncogene-induced senescence is mediated by this negative feedback signaling program, that functions along with other known senescence regulators, such as p16 and ARF, to achieve a threshold senescence signal.
